myo18ab (ZFIN:ZDB-GENE-080423-1)
GO-CAM causal activity model. Organism: Danio rerio.

Annotated activities:
- myo18ab acts causally upstream of or within muscle tissue morphogenesis [genetic interaction: PMID 27824130]
- myo18ab acts causally upstream of or within cell-matrix adhesion [genetic interaction: PMID 27824130]
- myo18ab acts causally upstream of or within skeletal muscle fiber development [mutant phenotype: PMID 25160974]
- myo18ab acts causally upstream of or within skeletal myofibril assembly [mutant phenotype: PMID 25160974]
- myo18ab acts causally upstream of or within Golgi organization [genetic interaction: PMID 27824130]